Type: synthetic organic

Targets:
1. MT1 receptor [MTNR1A] (agonist, full agonist; pKi 7.9-9.2; human; PMID 12764576, 9089668, 9618428, 2991499)
2. MT2 receptor [MTNR1B] (agonist, full agonist; pKi 9.4-9.8; human; PMID 12764576, 9089668, 9618428, 2991499)

Ligand: 6-Cl-MLT